Protein lipoylation via endogenous pathway in Nitrosococcus oceani (strain ATCC 19707 / BCRC 17464 / JCM 30415 / NCIMB 11848 / C-107)

Class: Protein modification

Sub-pathway: protein N(6)-(lipoyl)lysine from octanoyl-[acyl-carrier-protein]
Step 1 of 2: Octanoyltransferase, gene lipB (Noc_2630), UniProt Q3J7W3, EC 2.3.1.181
  octanoyl-[ACP] + L-lysyl-[protein] = N(6)-octanoyl-L-lysyl-[protein] + holo-[ACP] + H(+) [RHEA:17665]
  Location: Cytoplasm
  Evidence for the pathway: by sequence model
Step 2 of 2: Lipoyl synthase, gene lipA (Noc_2629), UniProt Q3J7W4, EC 2.8.1.8
  [[Fe-S] cluster scaffold protein carrying a second [4Fe-4S](2+) cluster] + N(6)-octanoyl-L-lysyl-[protein] + 2 oxidized [2Fe-2S]-[ferredoxin] + 2 S-adenosyl-L-methionine + 4 H(+) = [[Fe-S] cluster scaffold protein] + N(6)-[(R)-dihydrolipoyl]-L-lysyl-[protein] + 4 Fe(3+) + 2 hydrogen sulfide + 2 5'-deoxyadenosine + 2 L-methionine + 2 reduced [2Fe-2S]-[ferredoxin] [RHEA:16585]
  Cofactors: [4Fe-4S] cluster
  Location: Cytoplasm
  Evidence for the pathway: by sequence model
